# EXOC4
Organism: Homo sapiens
Identifier: Q96A65
Protein name: Exocyst complex component 4

Regulation collected from pathway and interaction resources:
- AR (Androgen receptor) regulates transcription of EXOC4 [ARACNe-GTEx, HTRIdb, ReMap, DoRothEA confidence C; PMID 20610535]
- FOXP3 (Forkhead box protein P3) regulates transcription of EXOC4 [HTRIdb; PMID 20554955]
- Binding partners, no direction known: BIRC6 [HPRD, SPIKE; PMID 18329369]; DLG3 [HPRD, Lit-BM-17; PMID 12738960]; DTNBP1 [HINT, Lit-BM-17, SPIKE; PMID 33961781, 17043677, 26186194]; EXOC1 [DIP, HINT, IntAct, Lit-BM-17, SPIKE; PMID 19885391, 33961781, 17043677, 31413325, 19889837, 27173435, 17145710]; EXOC2 [HINT, InnateDB, Wang; PMID 17018283, 21241894]; EXOC3 [HINT, InnateDB; PMID 17018283, 33961781]; EXOC6 [HINT, Wang; PMID 25594178, 33961781]; EXOC7 [HINT, HPRD; PMID 12738960, 21241894, 12687004]

Intercellular roles and location: intracellular